Cu:pyrimidine-2,6-bis(thiocarboxylate) radical (cpd25094) in ModelSEED biochemistry

formula C7H4Cl2CuNO2S2, charge 0, mass 335.0; SMILES O=C([S])C1=CC=CC2C(=O)[S][Cu]([Cl])([Cl])[N]12; InChIKey RIZTYZWVRSINEW-UHFFFAOYSA-L

MetaCyc CPD-8209

Formed in:
- Tetrachloromethane + Cu:PDTC <=> Cu:pyrimidine-2,6-bis(thiocarboxylate) radical + trichloromethyl radical (rxn24891)
Consumed in:
- Cu:pyrimidine-2,6-bis(thiocarboxylate) radical + trichloromethyl radical => trichloromethylthioester of Cu:pyrimidine-2,6-bis(thiocarboxylate) (rxn24892)